Relations of Homo sapiens AFMID in HumanCyc, through Pathway Commons
The pairs below are inferred automatically from reactions and complexes. Any citations are for those, not for the pair itself.

AFMID catalyses a step that precedes the step catalysed by MTHFD1 [PMID 1881876, 3053686, 3871768, 12007602]; MTHFD1L [PMID 16171773].